Subunit: NOTCH1
Organism: Homo sapiens

Complexes listed under this subunit:
RBPJ/NOTCH: NOTCH1, NOTCH2, RBPJ [SIGNOR]
RBPJ/NOTCH: NOTCH1, RBPJ, NOTCH4 [SIGNOR]
RBPJ/NOTCH: NOTCH1, RBPJ, NOTCH3 [SIGNOR]
NOTCH1, POGLUT1 [PDB; PDB:5l0r, PDB:5ub5]
NOTCH1 x2, RBPJ x2, NRARP x2 [PDB; PDB:6py8]
NOTCH1, PSEN1, NCSTN, APH1A, PSENEN [PDB; PDB:6idf]
YY1-Notch1 complex: YY1, NOTCH1 [CORUM, Compleat; PMID 12913000]
GAL4p/GAL80p complex: NOTCH1, TSC2, NOTCH2 [Compleat; PMID 11179228]
RBPJ/NOTCH: NOTCH1 x2, RBPJ [CORUM, Compleat, SIGNOR, SPIKE; PMID 12374742]
MAML3-RBP-Jkappa-Notch1 complex: NOTCH1, RBPJ, MAML3 [Compleat; PMID 12370315]
MAML2-RBP-Jkappa-Notch1 complex: NOTCH1, RBPJ, MAML2 [Compleat; PMID 12370315]
HT_DM_Cluster405: NOTCH1, PLK1, NOTCH2, NOTCH4, NOTCH3 [Compleat; PMID 22036573]
YY1-Notch1-RBP-Jkappa complex: YY1, NOTCH1, RBPJ [CORUM, Compleat; PMID 12913000]
NOTCH1 x2 [PDB; PDB:5fma, PDB:3l95, PDB:3i08, PDB:2f8y, PDB:2he0, PDB:1yyh, PDB:3eto]
MAML1-RBP-Jkappa-Notch1 complex: NOTCH1, NOTCH2, RBPJ, MAML1 [Compleat; PMID 11101851]
NOTCH-Core: DLL1, MDK, NOTCH1, PSEN1, PSEN2, NOTCH2, RBPJ, NCSTN, PSENEN, NOTCH3, JAG2 [Compleat]
RBPJ-NOTCH1-MAML1 complex: NOTCH1 x2, RBPJ x2, MAML1 x2 [CORUM, Compleat, ComplexPortal, PDB, hu.MAP2; PMID 11390662, 20972443, 16530044, 14755292, 19907488, 11997524; PDB:2f8x, PDB:3nbn, PDB:3v79]